Decrease of synaptogenesis leads to Decrease of neuronal network function
Key event relationship 358, AOP-Wiki
Upstream event: Decrease of synaptogenesis
Downstream event: Decrease of neuronal network function

Taxa (evidence): human (high), rat (high), mouse (high), Caenorhabditis elegans (moderate), Drosophila melanogaster (moderate)
Life stages: During brain development (high)
Sex: Mixed (high)

Part of:
- Chronic binding of antagonist to N-methyl-D-aspartate receptors (NMDARs) during brain development induces impairment of learning and memory abilities (AOP 13)
- Inhibition of Na+/I- symporter (NIS) leads to learning and memory impairment (AOP 54)

Description:
The ability of a neuron to communicate is based on neural network formation that relies on functional synapse establishment (Colón-Ramos, 2009). The main roles of synapses are the regulation of intercellular communication in the nervous system, and the information flow within neural networks. The connectivity and functionality of neural networks depends on where and when synapses are formed. Therefore, the decreased synapse formation during the process of synaptogenesis is critical and leads to decrease of neural network formation and function in the adult brain.
Synaptic transmission and plasticity require the integrity of the anatomical substrate. The connectivity of axons emanating from one set of cells to post-synaptic side of synapse on the dendrites of the receiving cells must be intact for effective communication between neurons. Changes in the placement of cells within the network due to delays in neuronal migration, the absence of a full formation of dendritic arbors and spine upon which synaptic contacts are made, and the lagging of transmission of electrical impulses due to insufficient myelination will individually and cumulatively impair synaptic function. Since synaptogenesis follows the early neurodevelopmental processes such as neuronal and glial cells proliferation, migration, alterations in dendritic arborisation etc., therefore, it encompasses, possible changes in these early stages of brain development that could also be triggered under hypothyroidism, leading to defective synaptogenesis and resulting in abnormal function of neuronal network function. These anatomical alterations are responsible for many structural anomalies reported in various regions of the brain following severe developmental hypothyroidism. Although the primary evidence of synaptic transmission impairments in hypothyroid models have come from studying the hippocampus, it is assumed that the role thyroid hormones play in these processes is likely similar across different brain regions. Altered hippocampal structure induced by decreased TH levels impacts neurogenesis in the developing hippocampus or cortex, contributing to deficits in synaptic function.

Weight of evidence:
The weight of evidence supporting the relationship between decreased synaptogenesis induced by TH insufficiency and altered neuronal network and synaptic function is moderate. Functional change as exemplified by alterations in synaptic transmission may be more easily detected than structural abnormalities. The exact alignment between the neuroanatomical effects (such as decreased synaptogenesis and alteration of GABAergic interneurons) that have been associated with developmental hypothyroidism (e.g., elicited by exposing rat dams to TPO inhibitors) and the neurophysiological impairments has not been entirely elucidated.

Biological plausibility:
Neuronal network formation and function are established via the process of synaptogenesis. The developmental period of synaptogenesis is critical for the formation of the basic circuitry of the nervous system, although neurons are able to form new synapses throughout life (Rodier, 1995). The brain electrical activity dependence on synapse formation is critical for proper neuronal communication.
Alterations in synaptic connectivity lead to refinement of neuronal networks during development (Cline and Haas, 2008). Indeed, knockdown of PSD-95 arrests the functional and morphological development of glutamatergic synapses (Ehrlich et al., 2007).
The biological plausibility of the known effects of TH insufficiency on brain structure having an impact on synaptic function and plasticity in brain is strong. Reductions in myelination of axons, cell number, dendritic arborization, and synaptogenesis have been described in models of severe hormone deprivation, as comprehensively summarized by Thompson and Potter, 2000. Because synaptic transmission relies on the integrity of synaptic contacts and the electrical and chemical transmission between pre- and post-synaptic neurons, it is well accepted that interference with process of synapse formation (morphological unit of neuronal network) will very much impact the neural network function.

Empirical evidence:
Most of the information on developmental hypothyroidism and altered synaptic function has been derived from studies of the hippocampus. It is presumed that structural changes of synaptic connectivity at certain level may lead to functional deficits in synaptic transmission and plasticity impairments (Vara et al., 2002, Sui and Gilbert, 2003, Gilbert, 2004, Dong et al., 2005, Sui et al., 2005), but the precise structural aberration is not known. Within the hippocampus, area CA1 has been investigated primarily with in vitro techniques, using slices of hippocampus from animals exposed to TPO inhibitors (MMI or PTU) and measuring synaptic function across CA1-pyramidal cell synapses (Vara et al., 2002, Sui and Gilbert, 2003, Gilbert, 2004, Taylor et al., 2008). Pyramidal neurons of hypothyroid animals have fewer synapses and an impoverished dendritic arbor (Rami et al., 1986a, Madeira et al., 1992), with reductions ranging between 14.2 and 22.5% as observed in 30 and 180-day-old hypothyroid rats (as described by Madeira et al., 1992).
The other major region in hippocampus investigated in hypothyroid models is the perforant path-dentate gyrus synapse (Gilbert, 2011). Granule cells are the principal cell type of the dentate gyrus region of the hippocampal formation and receive input from cortical neurons in the entorhinal cortex. TPO inhibitors like PTU and MMI decrease the volume of the granule cell layer, the density of cells within the layer, and estimates of total granule cell number (Madeira et al., 1991). Migration of granule cells from the proliferative zone to the granule cell layer is retarded by thyroid deficiency as is dendritic arborization and synaptogenesis assessed by immunohistochemistry for the synaptic protein, synaptophysin (Rami et al., 1986b, Rami and Rabie, 1990, Dong et al., 2005). Impairments in synaptic function from both rodent and human studies are summarized below.
Excitatory and inhibitory synaptic transmission is reduced in CA region of hippocampus in animals with TH insufficiencies in early life (Vara et al., 2002, Sui and Gilbert, 2003, Gilbert, 2004, Dong et al., 2005, Sui et al., 2005). Similarly, excitatory and inhibitory synaptic transmission is reduced in the CA1 and dentate gyrus regions of the hippocampus (Gilbert and Paczkowski, 2003, Gilbert and Sui, 2006, Gilbert, 2011, Gilbert et al., 2013) under decreased TH levels. Parvalbumin (PV) is a calcium binding protein expressed exclusively in GABA inhibitory neurons of the hippocampus. Impairments in inhibitory synaptic transmission are associated with reductions in the number of PV+ cells (Gilbert et al., 2007).
- Vara et al., 2002 This study assessed effects of TH on short-term synaptic plasticity (associated with short-term memory) in control vs hypothyroid rats. Specifically, dams were treated with 0.02% methylmercaptoimidazole (MMI, TPO inhibitor) continually from GD9. A group of pups were also treated with T3 (i.p. daily injections of T3 (20 μg /100 g body weight)) starting 72 h before killing. Data showed that hypothyroid rats presented increase in the Ca(2+)-dependent neurotransmitter release, indicative of altered neuronal network function (i.e., decreased paired-pulse facilitation), and these alterations were reverted by T3 administration. These synaptic changes were determined by an increase of synapsin I and synaptotagmin I levels in the hypothyroid rats, suggesting that TH modulate neurotransmitter release. These results are in contrast with those of Di Liegro et al. (1995), who showed that in primary cultures T3 induces the expression of synapsin I. This difference could be the result of the multiple differences between the two models: different brain regions (hippocampus vs. cortex), the age of the neurons (neonatal vs. embryonic), the preparations (slice vs. culture).
- Sui and Gilbert, 2003 Here developing rats were exposed in utero and postnatally to 0, 3, or 10 ppm propylthiouracil (PTU, TPO inhibitor), administered in the drinking water of dams from GD6 until PND30. Excitatory postsynaptic potentials and population spikes (indicative of neuronal network function) were recorded in area CA1 of hippocampal slices from offspring between PND21 and PND30. PTU caused at PND30 a decrease of maternal total T4 (43.9% with 3-ppm, and 65.0% with 10-ppm) compared to controls, with no change in total T3. Maternal TSH was increased above control levels in a dose-dependent manner. In pups, total T4 was depressed (by 75%) in both treated groups relative to the controls pups, and total T3 was depressed (35.8% in the 3-ppm group and 66.5% in the 10-ppm group) relative to the controls. TH insufficiency was dose-dependently associated with a reduction of paired-pulse facilitation and long-term potentiation of the excitatory postsynaptic potential and elimination of paired-pulse depression of the population spike. Excitatory synaptic transmission was increased by developmental exposure to PTU. This suggests that TH insufficiency compromises synaptic communication in area CA1 of developing rat hippocampus (involved in learning and memory).
- Gilbert, 2004 Here developing rats were transiently exposed to PTU (0 or 15 ppm), through the drinking water of pregnant dams beginning on GD18 until PND21. This regimen markedly reduced circulating levels of TH in pups (T3: ∼50% lower than control at PND21; T4: T4 ∼40% below control levels). Analysis of field potentials in area CA1 of hippocampal slices derived from adult male offspring exposed to PTU showed a reduction of somatic population spike amplitudes, with no differences in excitatory postsynaptic potentials (EPSP). Short-term plasticity of the EPSP (as indexed by paired pulse facilitation) was markedly decreased by PTU exposure. These data confirm associations between decrease of synaptic function in the hippocampus and decrease of neuronal network function as a consequence of TH insufficiency.
- Dong et al., 2005 Through gestation and lactation, iodine-deficient or hypothyroid dam rats were administered with either iodine-deficient diet or MMI (TPO inhibitor) added to drinking water. Exposure was terminated on PND30. Both treated groups showed lower concentrations of serum FT3 (~60% decrease on PND30) and FT4 (~80% decrease on PND30), smaller population spike amplitude (~50% decrease) and field-excitatory postsynaptic potential (f-EPSP, 50-60% decrease) slope induced by high-frequency stimulation (HFS). Also, TH insufficiency decreased the levels of c-fos (by ~60% at PND30 in MMI group) and c-jun proteins (by ~20% at PND30 in MMI group) in the hippocampus. C-fos and c-jun expression is regulated by synaptic activity, both play an important role in the neuroplastic mechanisms (synaptogenesis) critical to memory consolidation, and play an essential role in neuronal differentiation (Herdegen et al., 1997).
KEs proceeding the AO (learning and memory deficits), such as "Decreased synaptogenesis" (KEup) and "Decreased Neural Network Function" (KEdown) are also common to the AOP 13, entitled "Chronic binding of antagonist to N-methyl-D-aspartate receptors (NMDARs) during brain development induces impairment of learning and memory abilities" (https://aopwiki.org/aops/13). In this AOP 13, data on lead (Pb) exposure as reference chemical are reported. While these studies do not refer to TH disruption, they provide empirical support for the same KER (Decreased synaptogenesis leads to decreased neuronal network function in developing brain) described in the present AOP.
- Otto and Reiter, 1984: At low Pb2+ levels (less than 30 µg/dl), slow surface-positive cortical potentials have been observed in children under five years old, which may reflect axodendritic inhibitory processes, whilst negative slow potentials are observed in children over five years. This is due to the fact that during maturation of the cortex, the locus of inhibitory activity shifts deeper to axosomatic connections. However, age-related polarity reversal has been observed in children with higher Pb2+ levels.
- Kumar and Desiraju, 1992: In experiments carried out in Wistar rats that have been fed with lead acetate (400 µg/g body weight/day) from PND 2 until PND 60, EEG findings show statistically significant reduction in the delta, theta, alpha and beta band of EEG spectral power in motor cortex and hippocampus with the exception of the delta and beta bands power of motor cortex in wakeful state.
- McCarren and Eccles, 1983: Male Sprague-Dawley rats have been exposed to Pb2+ from parturition to weaning though their dams' milk (dams received drinking water containing 1.0, 2.5, or 5.0 mg/ml lead acetate). Starting from 15 weeks of age, the characteristics of the electrically elicited hippocampal after discharge (AD) and its alteration by phenytoin (PHT) showed significant increase in primary AD duration only in the animals exposed to the higher dose of Pb2+, whereas all groups responded to PHT with increases in primary AD duration.
The exact mechanism by which a change in cell number, reduced dendritric arborization and synaptogenesis may lead to decreased neuronal network function has not been fully elucidated. Dose-dependent reductions in synaptic function in hippocampus have been demonstrated in models of moderate degrees of TH reduction, but studies of the anatomical integrity of the specific cell populations examined electrophysiologically have largely been evaluated in models of severe hypothyroidism and often in brain regions distinct from the hippocampus.

Uncertainties and inconsistencies:
The exact mechanism by which a change in cell number, reduced dendritric arborization and synaptogenesis may lead to decreased neuronal network function has not been fully elucidated. Dose-dependent reductions in synaptic function in hippocampus have been demonstrated in models of moderate degrees of TH reduction, but studies of the anatomical integrity of the specific cell populations examined electrophysiologically have largely been evaluated in models of severe hypothyroidism and often in brain regions distinct from the hippocampus.

Quantitative understanding:
There are no data on the quantitative linkages between altered (hippocampal or cortical) synaptogenesis and impaired neuronal network function. Developmental window of exposure and duration of exposure can modulate response-response relationships.

Taxonomic applicability:
The main proof of evidence comes from in vivo studies in rodents. However, Colón-Ramos (2009) has recently reviewed the early developmental events that take place during the process of synaptogenesis in invertebrates, pointing out the importance of this process in neural network formation and function. The experimental findings reviewed in this paper derive from knowledge acquired in the field of neuroscience using C. elegans and Drosophila; at the same time, emerging findings derived from vertebrates are also discussed (Colón-Ramos, 2009).

References:
Cline H, Haas K. (2008). The regulation of dendritic arbor development and plasticity by glutamatergic synaptic input: A review of the synaptotrophic hypothesis. J Physiol 586: 1509-1517.
Colón-Ramos DA. (2009). Synapse formation in developing neural circuits. Curr Top Dev Biol. 87: 53-79.
Di Liegro I, Savettieri G, Coppolino M, Scaturro M, Monte M, Nastasi T, Salemi G, Castiglia D, Cesterlli A (1995). Expression of synapsin I gene in primary cultures of differentiating rat cortical neurons. Neurochem. Res., 20, pp. 239–243
Dong J, Yin H, Liu W, Wang P, Jiang Y, Chen J. (2005). Congenital iodine deficiency and hypothyroidism impair LTP and decrease C-fos and C-jun expression in rat hippocampus. Neurotoxicology 26:417-426.
Ehrlich I, Klein M, Rumpel S, Malinow R. (2007). PSD-95 is required for activity-driven synapse stabilization. Proc Natl Acad Sci U S A. 104: 4176-4181.
Gilbert ME. (2004). Alterations in synaptic transmission and plasticity in area CA1 of adult hippocampus following developmental hypothyroidism. Brain Res Dev Brain Res 148:11-18.
Gilbert ME. (2011). Impact of low-level thyroid hormone disruption induced by propylthiouracil on brain development and function. Toxicol Sci 124:432-445.
Gilbert ME, Hedge JM, Valentin-Blasini L, Blount BC, Kannan K, Tietge J, Zoeller RT, Crofton KM, Jarrett JM, Fisher JW. (2013). An animal model of marginal iodine deficiency during development: the thyroid axis and neurodevelopmental outcome. Toxicol Sci 132:177-195.
Gilbert ME, Paczkowski C. (2003). Propylthiouracil (PTU)-induced hypothyroidism in the developing rat impairs synaptic transmission and plasticity in the dentate gyrus of the adult hippocampus. Brain Res Dev Brain Res 145:19-29.
Gilbert ME, Sanchez-Huerta K, Wood C. (2016). Mild Thyroid Hormone Insufficiency During Development Compromises Activity-Dependent Neuroplasticity in the Hippocampus of Adult Male Rats. Endocrinology 157:774-787.
Gilbert ME, Sui L. (2006). Dose-dependent reductions in spatial learning and synaptic function in the dentate gyrus of adult rats following developmental thyroid hormone insufficiency. Brain Res 1069:10-22.
Gilbert ME, Sui L, Walker MJ, Anderson W, Thomas S, Smoller SN, Schon JP, Phani S, Goodman JH. (2007). Thyroid hormone insufficiency during brain development reduces parvalbumin immunoreactivity and inhibitory function in the hippocampus. Endocrinology 148:92-102.
Herdegen T, Skene P, Bahr M (1997). The c-Jun transcription factor-bipotential mediator of neuronal death, survival and regeneration. Trends Neurosci, 20, pp. 227–231
Kumar MV, Desiraju T. (1992). EEG spectral power reduction and learning disability in rats exposed to lead through postnatal developing age. Indian J Physiol Pharmacol. 36: 15-20.
Madeira MD, Cadete-Leite A, Andrade JP, Paula-Barbosa MM. (1991). Effects of hypothyroidism upon the granular layer of the dentate gyrus in male and female adult rats: a morphometric study. J Comp Neurol 314:171-186.
Madeira MD, Sousa N, Lima-Andrade MT, Calheiros F, Cadete-Leite A, Paula-Barbosa MM. (1992). Selective vulnerability of the hippocampal pyramidal neurons to hypothyroidism in male and female rats. J Comp Neurol 322:501-518.
McCarren M, Eccles CU. (1983). Neonatal lead exposure in rats: II. Effects on the hippocampal afterdischarge. Neurobehav Toxicol Teratol. 5: 533-540.
Otto D, Reiter L. (1984). Developmental changes in slow cortical potentials of young children with elevated body lead burden. Neurophysiological considerations. Ann N Y Acad Sci. 425: 377-383.
Rami A, Patel AJ, Rabie A. (1986a). Thyroid hormone and development of the rat hippocampus: morphological alterations in granule and pyramidal cells. Neuroscience 19:1217-1226.
Rami A, Rabie A, Patel AJ. (1986b). Thyroid hormone and development of the rat hippocampus: cell acquisition in the dentate gyrus. Neuroscience 19:1207-1216.
Rami A, Rabie A. (1990). Delayed synaptogenesis in the dentate gyrus of the thyroid-deficient developing rat. Dev Neurosci 12:398-405.
Rodier PM. (1995). Developing brain as a target of toxicity. Environ. Health Perspect. 103: 73-76.
Sui L, Anderson WL, Gilbert ME. (2005). Impairment in short-term but enhanced long-term synaptic potentiation and ERK activation in adult hippocampal area CA1 following developmental thyroid hormone insufficiency. Toxicol Sci 85:647-656.
Sui L, Gilbert ME. (2003). Pre- and postnatal propylthiouracil-induced hypothyroidism impairs synaptic transmission and plasticity in area CA1 of the neonatal rat hippocampus. Endocrinology 144:4195-4203.
Taylor MA, Swant J, Wagner JJ, Fisher JW, Ferguson DC. (2008). Lower thyroid compensatory reserve of rat pups after maternal hypothyroidism: correlation of thyroid, hepatic, and cerebrocortical biomarkers with hippocampal neurophysiology. Endocrinology 149:3521-3530.
Thompson CC, Potter GB. (2000). Thyroid hormone action in neural development. Cereb Cortex. Oct;10(10):939-45.
Vara H, Martinez B, Santos A, Colino A. (2002). Thyroid hormone regulates neurotransmitter release in neonatal rat hippocampus. Neuroscience 110:19-28.